Carcinogenesis
Organism: Homo sapiens
Source: DisGeNet, disease

Members (8):
ABL1, BRAF, CDKN2A, CUX1, ERBB2, KRAS, NFE2L2, PAFAH1B1